Relations of Homo sapiens CECR2 in Comparative Toxicogenomics Database, through Pathway Commons
This database curates links between chemicals and genes. Its gene-to-gene pairs are inferred by rule, often only because both genes are linked to the same chemical, so the cited papers may not show a direct effect.

CECR2 has its expression controlled by NOG [PMID 27188386].
CECR2 is affected by Aflatoxin B2 alpha [PMID 30157460]; Delta(9)-tetrahydrocannabinol [PMID 29691375]; FR900359 [PMID 37730182]; aflatoxin B1 [PMID 30157460]; all-trans-retinoic acid [PMID 33167477]; benzo[a]pyrene [PMID 27901495, 30157460]; benzo[e]pyrene [PMID 30157460]; bis(2-ethylhexyl) phthalate [PMID 31163220]; bisphenol A [PMID 31601247, 31715268, 36232920]; dorsomorphin [PMID 27188386]; doxorubicin [PMID 29803840]; fulvestrant [PMID 31601247]; methapyrilene [PMID 30157460]; phenylmercury acetate [PMID 27188386]; potassium chromate [PMID 22714537]; propanal [PMID 26079696]; silicon dioxide [PMID 34973136]; sodium arsenite [PMID 34032870]; trichostatin A [PMID 24935251, 27188386]; valproic acid [PMID 28001369].